# (S)-8-oxocitronellyl enol synthase
KEGG ortholog K20144
Symbol: CrISY
EC: 1.3.1.122

## Reactions catalysed
- (6E)-8-Oxogeranial + NADH + H+ <=> (S)-8-Oxocitronellyl enol + NAD+ (R12517)
- (6E)-8-Oxogeranial + NADPH + H+ <=> (S)-8-Oxocitronellyl enol + NADP+ (R12518)
- (6E)-8-Oxogeranial + NADPH + H+ <=> cis-trans-Nepetalactol + NADP+ (R12175)
- (6E)-8-Oxogeranial + NADH + H+ <=> cis-trans-Nepetalactol + NAD+ (R12174)

## Pathways
- Monoterpenoid biosynthesis (map00902)
- Metabolic pathways (map01100)
- Biosynthesis of secondary metabolites (map01110)

## Functional classification
- Enzymes > 1. Oxidoreductases > 1.3  Acting on the CH-CH group of donors > 1.3.1  With NAD+ or NADP+ as acceptor > 1.3.1.122  (S)-8-oxocitronellyl enol synthase

## References
- Geu-Flores F et al. An alternative route to cyclic terpenes by reductive cyclization in iridoid biosynthesis. Nature 492:138-42 (2012) doi:10.1038/nature11692
